EC 1.13.11.18: persulfide dioxygenase (BRENDA) (part 1 of 2)
Synonyms: AFE_0269, BAE27_01805, BpPRF, cPDO-PT, CstB, ETHE1, ETHE1-like sulfur dioxygenase, Fe(II)-containing persulfide dioxygenase, PDO, PRF, SDO, SOR, sulfide dioxygenase, sulfur dioxygenase, sulfur oxygenase, sulfur oxygenase/reductase
KEGG pathways: Microbial metabolism in diverse environments; Sulfur metabolism
MetaCyc pathways: sulfide oxidation III (to sulfite); sulfide oxidation IV (mitochondria); sulfur oxidation I (aerobic)
BRENDA pathways: sulfate reduction

Protein:
- Acidianus brierleyi, Thiobacillus denitrificans, Acidithiobacillus thiooxidans, Thiobacillus thioparus, Acidithiobacillus thiooxidans NB1-3, Acidianus sp., Acidianus sp. S5, Acidithiobacillus ferrooxidans, Acidithiobacillus ferrooxidans R1, Homo sapiens, Mus musculus, Urechis unicinctus, Paraburkholderia phytofirmans [Emmel 1986, Justin 1978, Suzuki 1966, Nogami 1997, Sun 2003, Rohwerder 2003, Viscomi 2010, Zhang 2016, Motl 2017]
- strain DSM 504; Acidithiobacillus thiooxidans [Rohwerder 2003]
- strain DSM 700; Acidiphilium acidophilum [Rohwerder 2003]
- strains N1 and SSO, in strain N1 increase of activity under microaerobic conditions, in strain SSO decrease of activity under micoaerobic conditions; Sulfobacillus sibiricus [Krasil'nikova 2004]
- A0A1E7YQH3; Acidithiobacillus caldus, Acidithiobacillus caldus MTH-04 [Wang 2014]
- A0A2P9DTT9; Acidithiobacillus caldus [Ruehl 2018]
- AFE_0269 (B7J413); Acidithiobacillus ferrooxidans [Wang 2014]
- cstB (G5ELA4); Staphylococcus aureus [Shen 2015]
- ETHE1 (O95571); Homo sapiens [Kabil 2018]
- GLY3 (Q9C8L4); Arabidopsis thaliana [Lorenz 2018]
- GLY3 (Q9C8L4) (gene ethe1); Arabidopsis thaliana [Holdorf 2012]

Natural substrates and products:
- Arabidopsis ETHE1 catalyzes the glutathione persulfide-dependent consumption of oxygen; Arabidopsis thaliana [Holdorf 2012]
- BpPRF is a bifunctional enzyme that uses the rhodanese domain to preferentially catalyze sulfur transfer from thiosulfate to GSH to form sulfite and GSSH and uses the PDO domain to oxidize GSSH to sulfite; Paraburkholderia phytofirmans [Motl 2017]
- 5 sulfur + 2 O2 + 2 H2O + 4 H+ -> sulfite + thiosulfate + 2 sulfide (incorporation of elemental sulfur, possible role in thiosulfate metabolism, reaction provides energy); Acidianus sp., Acidianus sp. S5 [Sun 2003]
- S-sulfanylglutathione + O2 -> sulfite + glutathione + H+; Paraburkholderia phytofirmans [Motl 2017]
- sulfur + O2 + H2O -> sulfite (incorporation of elemental sulfur); Sulfobacillus sibiricus [Krasil'nikova 2004]
- sulfur + O2 + H2O -> sulfite (incorporation of elemental sulfur; product: further reacts non-enzymically to form sulfate, thiosulfate or in the presence of glutathione glutathione S-sulfonate); Acidithiobacillus ferrooxidans, Acidithiobacillus thiooxidans, Acidiphilium acidophilum, Acidithiobacillus ferrooxidans R1 [Rohwerder 2003]
- sulfur + O2 + H2O => sulfite; Acidianus brierleyi, Thiobacillus denitrificans, Thiobacillus thioparus, Acidithiobacillus thiooxidans [Emmel 1986, Justin 1978, Suzuki 1966]

Substrates and products:
- coupled persulfide dioxygenase-persulfide transferase (cPDO-PT) activity assay producing thiosulfate as product preferentially from CoASSH and bacillithiol persulfide. CstB does not catalyze the formation of thiosulfate from reduced low molecular weight thiol, oxidized low molecular weight disulfide or Na2S. Cysteine persulfide (CSSH) and glutathione persulfide (GSSH) also serve as persulfide substrates for wild-type CstB but are poorer substrates; Staphylococcus aureus [Shen 2015]
- cysteine persulfide and thiosulfate are no substrates; Paraburkholderia phytofirmans [Motl 2017]
- 5 sulfur + 2 O2 + 2 H2O + 4 H+ -> sulfite + thiosulfate + 2 sulfide; Acidianus sp., Acidianus sp. S5 [Sun 2003]
- bacillithiol persulfide + O2 -> bacillithiol + sulfite; Staphylococcus aureus [Shen 2015]
- CoASSH + O2 -> CoA + sulfite; Staphylococcus aureus [Shen 2015]
- gamma-glutamyl-homocysteinyl-glycine + O2 -> gamma-glutamyl-homocysteinyl-SO2H + ? (mechanism-based inhibitor, accepted as an alternative substrate and converted to glutamyl-homocysteinyl-SO2H); Homo sapiens [Kabil 2018]
- glutathione + sulfite + 2 H+ <=> S-sulfanylglutathione + O2 + H2O; Thiobacillus thioparus, Acidithiobacillus caldus [Suzuki 1966, Ruehl 2018]
- S-sulfanyl-L-cysteine + O2 -> L-cysteine + sulfite; Staphylococcus aureus [Shen 2015]
- S-sulfanylglutathione + O2 + H2O -> glutathione + sulfite + 2 H+; Homo sapiens [Kabil 2018]
- S-sulfanylglutathione + O2 + H2O <=> glutathione + sulfite + 2 H+; Acidithiobacillus caldus [Ruehl 2018]
- S-sulfanylglutathione + O2 -> glutathione + sulfite; Staphylococcus aureus [Shen 2015]
- sulfur + O2 + H2O -> sulfite; Acidithiobacillus thiooxidans, Acidithiobacillus thiooxidans NB1-3, Sulfobacillus sibiricus [Nogami 1997, Krasil'nikova 2004]
- sulfur + O2 + H2O -> sulfite (product: further reacts non-enzymically to form sulfate, thiosulfate or in the presence of glutathione glutathione S-sulfonate); Acidithiobacillus ferrooxidans, Acidithiobacillus thiooxidans, Acidiphilium acidophilum, Acidithiobacillus ferrooxidans R1 [Rohwerder 2003]
- sulfur + O2 + H2O -> thiosulfate (product: in the presence of reduced glutathione and 2,2'-dipyridyl); Sulfobacillus sibiricus [Krasil'nikova 2004]
- sulfur + O2 + H2O => sulfite (product: S2O32- may be formed through a secondary, non-enzymatic reaction); Thiobacillus thioparus, Acidithiobacillus thiooxidans [Suzuki 1966]
- sulfur + O2 + H2O => sulfite (product: low amount of thiosulfate observed may result from a chemical reaction between sulfite and elemental sulfur); Acidianus brierleyi [Emmel 1986]

Cofactors:
- glutathione; Thiobacillus thioparus, Acidithiobacillus thiooxidans [Suzuki 1966]

Metals and ions:
- the eukaryotic mitochondrial sulfur dioxygenases metal II binding site is conserved but no metal binding is observed; Acidithiobacillus ferrooxidans, Acidithiobacillus caldus [Wang 2014]
- Fe2+ (required); Staphylococcus aureus [Shen 2015]
- Fe2+ (required, the PDO domain active site contains a mononuclear non-heme iron coordinated by His58, His114, and Asp133 comprising a 2His:1Asp facial triad. The remaining coordination sites are occupied by water molecules giving an octrahedral geometry around ferrous iron. The wild-type enzyme contains 0.60 mol iron per mol of enzyme, the mutant C314S 0.46 mol iron/mol enzyme); Paraburkholderia phytofirmans [Motl 2017]
- Iron (0.77 mol per mol of subunit); Acidithiobacillus caldus [Ruehl 2018]
- Iron (iron content of wild-type is 0.8 mol/mol of enzyme); Homo sapiens [Kabil 2018]
- non-heme iron; Acidithiobacillus thiooxidans [Suzuki 1966]
- non-heme iron (0.000087 mmol of iron per mg of enzyme); Thiobacillus thioparus [Suzuki 1966]

Activators (+):
- no effect by thiosulfate; Paraburkholderia phytofirmans [Motl 2017]
- 1,10-phenanthroline (similar stimulating effect as 2,2' dipyridyl); Thiobacillus thioparus [Suzuki 1966]
- 2,2'-dipyridyl (stimulation at low concentrations e.g. 0.1 mM, may protect glutathione from destruction); Thiobacillus thioparus [Suzuki 1966]
- ascorbate (addition of 2.5 mM ascorbate to the standard assay results in an 20% increase in the PDO-specific activity); Paraburkholderia phytofirmans [Motl 2017]
- catalase; Thiobacillus thioparus [Suzuki 1966]
- DTT (9% activation at 1 mM); Acidithiobacillus ferrooxidans [Wang 2014]
- glutathione (reduced from); Acidithiobacillus ferrooxidans [Rohwerder 2003]
- glutathione (the enzyme activity shows a s trong positive correlation with GSH contents); Urechis unicinctus [Zhang 2016]
- GSH (GSH is slightly activating by about 1.3fold); Paraburkholderia phytofirmans [Motl 2017]

Inhibitors (-):
- no effect by thiosulfate; Paraburkholderia phytofirmans [Motl 2017]
- Co2+ (0.1 mM); Thiobacillus thioparus [Suzuki 1966]
- Co2+ (complete inhibition at 1 mM); Acidithiobacillus caldus, Acidithiobacillus ferrooxidans [Wang 2014]
- Cu2+ (0.1 mM); Thiobacillus thioparus [Suzuki 1966]
- Cu2+ (almost complete inhibition at 1 mM); Acidithiobacillus ferrooxidans [Wang 2014]
- Cu2+ (complete inhibition at 1 mM); Acidithiobacillus caldus [Wang 2014]
- diethyldithiocarbamate; Thiobacillus thioparus [Suzuki 1966]
- DTT (23% inhibition at 1 mM); Acidithiobacillus caldus [Wang 2014]
- EDTA; Thiobacillus thioparus [Suzuki 1966]
- EDTA (84.5% inhibition at 1.0 mM); Acidithiobacillus ferrooxidans [Wang 2014]
- EDTA (96.6% inhibition at 1 mM); Acidithiobacillus caldus [Wang 2014]
- FAD; Thiobacillus thioparus [Suzuki 1966]
- Fe2+; Thiobacillus thioparus [Suzuki 1966]
- Fe2+ (84% inhibition at 1 mM); Acidithiobacillus caldus, Acidithiobacillus ferrooxidans [Wang 2014]
- Fe3+; Thiobacillus thioparus [Suzuki 1966]
- Fe3+ (65% inhibition at 1 mM); Acidithiobacillus ferrooxidans [Wang 2014]
- Fe3+ (79% inhibition at 1 mM); Acidithiobacillus caldus [Wang 2014]
- FMN; Thiobacillus thioparus [Suzuki 1966]
- gamma-glutamyl-homocysteinyl-glycine (mechanism-based inhibitor, accepted as an alternative substrate and converted to glutamyl-homocysteinyl-SO2H, which fails to undergo the final hydrolysis step in the catalytic cycle, leading to inhibition. Maximum inhibition to 30% of initial activity); Homo sapiens [Kabil 2018]
- H2O2 (strong inhibition, reversible by subsequent addition of catalase and glutathione); Thiobacillus thioparus [Suzuki 1966]
- Hg2+ (complete inhibition at 1 mM); Acidithiobacillus caldus, Acidithiobacillus ferrooxidans [Wang 2014]
- iodoacetamide; Acidithiobacillus caldus [Ruehl 2018]
- Mg2+ (23% inhibition at 1 mM); Acidithiobacillus ferrooxidans [Wang 2014]
- Mg2+ (4% inhibition at 1 mM); Acidithiobacillus caldus [Wang 2014]
- Mn2+ (55% inhibition at 1 mM); Acidithiobacillus caldus [Wang 2014]
- Mn2+ (61% inhibition at 1 mM); Acidithiobacillus ferrooxidans [Wang 2014]
- N-ethylmaleimide; Acidithiobacillus caldus [Ruehl 2018]
- NEM (almost complete inhibition at 1 mM); Acidithiobacillus caldus, Acidithiobacillus ferrooxidans [Wang 2014]
- Ni2+ (3 mM, 91% inhibition, 10 mM, complete inhibition); Acidithiobacillus thiooxidans [Nogami 1997]
- Ni2+ (almost complete inhibition at 1 mM); Acidithiobacillus ferrooxidans [Wang 2014]
- Ni2+ (complete inhibition at 1 mM); Acidithiobacillus caldus [Wang 2014]
- sulfite (sulfite build up can potentially inhibit PDO activity); Paraburkholderia phytofirmans [Motl 2017]
- tris(2-carboxyethyl)phosphine; Acidithiobacillus caldus [Ruehl 2018]
- Zn2+ (0.1 mM); Thiobacillus thioparus [Suzuki 1966]
- Zn2+ (almost complete inhibition at 1 mM); Acidithiobacillus ferrooxidans [Wang 2014]
- Zn2+ (complete inhibition at 1 mM); Acidithiobacillus caldus [Wang 2014]

KM:
- kinetics of sulfur-transfer reaction; Paraburkholderia phytofirmans [Motl 2017]
- 0.0011 mM for CoASSH (recombinant wild-type enzyme CstB, pH 6.0, 25°C, coupled persulfide dioxygenase-persulfide transferase activity); Staphylococcus aureus [Shen 2015]
- 0.0018 mM for bacillithiol persulfide (recombinant wild-type enzyme CstB, pH 6.0, 25°C, coupled persulfide dioxygenase-persulfide transferase activity); Staphylococcus aureus [Shen 2015]
- 0.0078 mM for S-sulfanylglutathione (recombinant wild-type enzyme CstB, pH 6.0, 25°C, coupled persulfide dioxygenase-persulfide transferase activity); Staphylococcus aureus [Shen 2015]
- 0.02 mM for S-sulfanyl-L-cysteine (recombinant wild-type enzyme CstB, pH 6.0, 25°C, coupled persulfide dioxygenase-persulfide transferase activity); Staphylococcus aureus [Shen 2015]
- 0.037 mM for S-sulfanylglutathione (recombinant mutant C314S, pH 7.4, 22°C); Paraburkholderia phytofirmans [Motl 2017]
- 0.07 mM for S-sulfanylglutathione (recombinant wild-type enzyme, pH 7.4, 22°C); Paraburkholderia phytofirmans [Motl 2017]
- 0.13 mM for O2 (recombinant wild-type enzyme, pH 7.4, 22°C); Paraburkholderia phytofirmans [Motl 2017]
- 0.34 mM for S-sulfanylglutathione (wild-type, pH 7.4, 22°C); Homo sapiens [Kabil 2018]
- 0.5 mM for glutathione (pH 7.5, 40°C); Acidithiobacillus caldus [Ruehl 2018]
- 0.73 mM for S-sulfanylglutathione (mutant R163W, pH 7.4, 22°C); Homo sapiens [Kabil 2018]
- 0.86 mM for S-sulfanylglutathione (mutant L55P, pH 7.4, 22°C); Homo sapiens [Kabil 2018]
- 1.1 mM for S-sulfanylglutathione (mutant T136A, pH 7.4, 22°C); Homo sapiens [Kabil 2018]
- 1.2 mM for S-sulfanylglutathione (mutant C161Y, pH 7.4, 22°C); Homo sapiens [Kabil 2018]
- 50 mM for sulfur; Acidianus brierleyi [Emmel 1986]
- 6.3 mM for glutathione; Thiobacillus thioparus [Suzuki 1966]

kcat:
- 0.8 s-1 for S-sulfanylglutathione (mutant T136A, pH 7.4, 22°C); Homo sapiens [Kabil 2018]
- 143 s-1 for O2 (recombinant wild-type enzyme, pH 7.4, 22°C); Paraburkholderia phytofirmans [Motl 2017]
- 143 s-1 for S-sulfanylglutathione (recombinant wild-type enzyme, pH 7.4, 22°C); Paraburkholderia phytofirmans [Motl 2017]
- 181 s-1 for glutathione (pH 7.5, 40°C); Acidithiobacillus caldus [Ruehl 2018]
- 19.3 s-1 for CoASSH (recombinant wild-type enzyme CstB, pH 6.0, 25°C, coupled persulfide dioxygenase-persulfide transferase activity); Staphylococcus aureus [Shen 2015]
- 19.7 s-1 for bacillithiol persulfide (recombinant wild-type enzyme CstB, pH 6.0, 25°C, coupled persulfide dioxygenase-persulfide transferase activity); Staphylococcus aureus [Shen 2015]
- 198 s-1 for S-sulfanylglutathione (sigmoidal curve with Hill coefficient 2.3, pH 7.5, 40°C); Acidithiobacillus caldus [Ruehl 2018]
- 2-8 s-1 for S-sulfanyl-L-cysteine (recombinant wild-type enzyme CstB, pH 6.0, 25°C, coupled persulfide dioxygenase-persulfide transferase activity); Staphylococcus aureus [Shen 2015]
- 2.6 s-1 for S-sulfanylglutathione (mutant C161Y, pH 7.4, 22°C); Homo sapiens [Kabil 2018]
- 2.8 s-1 for S-sulfanylglutathione (mutant L55P, pH 7.4, 22°C); Homo sapiens [Kabil 2018]
- 47 s-1 for S-sulfanylglutathione (wild-type, pH 7.4, 22°C); Homo sapiens [Kabil 2018]
- 5 s-1 for S-sulfanylglutathione (recombinant mutant C314S, pH 7.4, 22°C); Paraburkholderia phytofirmans [Motl 2017]
- 5.6 s-1 for S-sulfanylglutathione (mutant R163W, pH 7.4, 22°C); Homo sapiens [Kabil 2018]
- 6.5 s-1 for S-sulfanylglutathione (recombinant wild-type enzyme CstB, pH 6.0, 25°C, coupled persulfide dioxygenase-persulfide transferase activity); Staphylococcus aureus [Shen 2015]

kcat/KM:
- 0.7 mM-1 s-1 for S-sulfanylglutathione (mutant T136A, pH 7.4, 22°C); Homo sapiens [Kabil 2018]
- 10944 mM-1 s-1 for bacillithiol persulfide (recombinant wild-type enzyme CstB, pH 6.0, 25°C, coupled persulfide dioxygenase-persulfide transferase activity); Staphylococcus aureus [Shen 2015]
- 1100 mM-1 s-1 for O2 (recombinant wild-type enzyme, pH 7.4, 22°C); Paraburkholderia phytofirmans [Motl 2017]
- 14 mM-1 s-1 for S-sulfanylglutathione (recombinant mutant C314S, pH 7.4, 22°C); Paraburkholderia phytofirmans [Motl 2017]
- 140 mM-1 s-1 for S-sulfanylglutathione (wild-type, pH 7.4, 22°C); Homo sapiens [Kabil 2018]
- 1400 mM-1 s-1 for S-sulfanyl-L-cysteine (recombinant wild-type enzyme CstB, pH 6.0, 25°C, coupled persulfide dioxygenase-persulfide transferase activity); Staphylococcus aureus [Shen 2015]
- 17545 mM-1 s-1 for CoASSH (recombinant wild-type enzyme CstB, pH 6.0, 25°C, coupled persulfide dioxygenase-persulfide transferase activity); Staphylococcus aureus [Shen 2015]
- 2.2 mM-1 s-1 for S-sulfanylglutathione (mutant C161Y, pH 7.4, 22°C); Homo sapiens [Kabil 2018]
- 2043 mM-1 s-1 for S-sulfanylglutathione (recombinant wild-type enzyme, pH 7.4, 22°C); Paraburkholderia phytofirmans [Motl 2017]
- 3.3 mM-1 s-1 for S-sulfanylglutathione (mutant L55P, pH 7.4, 22°C); Homo sapiens [Kabil 2018]
- 361 mM-1 s-1 for glutathione (pH 7.5, 40°C); Acidithiobacillus caldus [Ruehl 2018]
- 7.6 mM-1 s-1 for S-sulfanylglutathione (mutant R163W, pH 7.4, 22°C); Homo sapiens [Kabil 2018]
- 833 mM-1 s-1 for S-sulfanylglutathione (recombinant wild-type enzyme CstB, pH 6.0, 25°C, coupled persulfide dioxygenase-persulfide transferase activity); Staphylococcus aureus [Shen 2015]

Specific activity:
- 0.000352 µmol/min/mg (activity in extracts of aerobic grown cells); Thiobacillus denitrificans [Justin 1978]
- 0.000952 µmol/min/mg (activity in extracts of anaerobic grown cells); Thiobacillus denitrificans [Justin 1978]
- 0.25 µmol/min/mg; Thiobacillus thioparus [Suzuki 1966]
- 0.91 µmol/min/mg; Acidianus brierleyi [Emmel 1986]
- 111.5 µmol/min/mg (40°C, pH 7.5); Acidithiobacillus caldus [Ruehl 2018]
- 113 µmol/min/mg (wild-type, pH 7.4, 22°C); Homo sapiens [Kabil 2018]
- 1484 µmol/min/mg (purified recombinant enzyme, pH 6.5, 35°C); Acidithiobacillus ferrooxidans [Wang 2014]
- 186.7 µmol/min/mg (purified enzyme); Acidianus sp. [Sun 2003]
- 2336 µmol/min/mg (purified recombinant enzyme, pH 8.0, 45°C); Acidithiobacillus caldus [Wang 2014]
- 7.95 µmol/min/mg (recombinant enzyme, pH and temperature not specified in the publication); Arabidopsis thaliana [Holdorf 2012]

Function:
- residue Cys314, located in the rhodanese-active site, is captured in its persulfidated Cys-SSH form. The PDO-active site is located at the bottom of a large pocket framed on one side by a positively charged ridge comprising residues Arg193-Lys216 and by Tyr176 on the other; Paraburkholderia phytofirmans [Motl 2017]
- evolution (CstB is a multifunctional Fe(II)-containing persulfide dioxygenase (PDO), analogous to the vertebrate protein ETHE1, ethylmalonic encephalopathy protein 1); Staphylococcus aureus [Shen 2015]
- evolution (enzyme persulfide dioygenase, PDO, is a member of the 2His-1Asp mononuclear iron-containing enzyme superfamily); Paraburkholderia phytofirmans [Motl 2017]
- malfunction (by overexpressing sdo in strain ATCC 23270, a 91fold increased sdo transcriptional level and a 2.5fold increase in SDO activity are observed when sulfur S0 is used as sole energy source. The sdo knockout mutant displays a slightly reduced growth capacity in S0-medium compared with the wild type but still maintains high S0-oxidizing activity, suggesting that there is at least one other S0-oxidizing enzyme besides SDO in Acidithiobacillus ferrooxidans ATCC 23270 cells); Acidithiobacillus ferrooxidans [Wang 2014]
- malfunction (ethylmalonic encephalopathy is caused by mutations in the mitochondrial matrix sulfur dioxygenase ETHE1 leading to failure to detoxify sulfide, a product of intestinal anaerobes and, in trace amounts, tissues); Mus musculus, Homo sapiens [Viscomi 2010]
- malfunction (seeds homozygous for a DNA insertion in ETHE1 exhibit alterations in endosperm development that are accompanied by a delay in embryo development followed by embryo arrest by early heart stage); Arabidopsis thaliana [Holdorf 2012]
- malfunction (stB C201S and C408S mutants are unable to rescue a NaHS-induced DELTAcstB); Staphylococcus aureus [Shen 2015]
- physiological function (ETHE1 appears to play an essential role in regulating sulfide levels in seeds, it is essential for early seed development); Arabidopsis thaliana [Holdorf 2012]
- physiological function (natural fusions between the non-heme iron containing PDO and rhodanese, a thiol sulfurtransferase, exist in some bacteria, e.g. in Burkholderia phytofirmans. The two active sites in PRF are distant and do not show evidence of direct communication. The Burkholderia phytofirmans PRF exhibits robust PDO activity and preferentially catalyzes sulfur transfer in the direction of thiosulfate to sulfite and glutathione persulfide, while sulfur transfer in the reverse direction is detectable only under limited turnover conditions. Burkholderia phytofirmans PRF is poised to metabolize thiosulfate to sulfite in a sulfur assimilation pathway rather than in sulfide stress response); Paraburkholderia phytofirmans [Motl 2017]
- physiological function (shading of the siliques has no morphological effect on embryogenesis in wild-type plants. In a knock-down line ethe1-1 with about 1% residual sulfur dioxygenase activity, the developmental delay is already visible in seeds under control conditions and is further enhanced in the darkness. Dark conditions strongly affect seed uality parameters of both wild-ype and mutant plants. Sulfur dioxygenase deficiency leads to defects in endosperm development); Arabidopsis thaliana [Lorenz 2018]
- physiological function (the enzyme is a multidomain persulfide dioxygenase-sulfurtransferase, a multifunctional Fe(II)-containing persulfide dioxygenase. Enzyme CstB oxidizes major cellular low molecular weight persulfide substrates from Staphylococcus aureus, coenzyme A persulfide (CoASSH) and bacillithiol persulfide (BSSH), directly to generate thiosulfate and reduced thiols, thereby avoiding the cellular toxicity of sulfite. Both residue Cys201 in the N-terminal PDO domain (CstBPDO) and residue Cys408 in the C-terminal rhodanese domain (CstBRhod) strongly enhance the thiosulfate generating activity of CstB. CstB also possesses persulfide transferase (reverse rhodanese) activity which generates thiosulfate when provided with LMW persulfides and sulfite, as well as conventional thiosulfate transferase (TST, rhodanese) activity. Both activities require residue Cys408. CstB protects Staphylococcus aureus against H2S toxicity); Staphylococcus aureus [Shen 2015]
- physiological function (the worm living in coastal burrows is periodically exposed to the sulfide, a mixture of H2S, HS- and S2+, during low tide. Mitochondrial sulfide oxidation is an important strategy that allows organisms to avoid injury from sulfide exposure, and sulfur dioxygenase (SDO) plays an essential role. The hindgut of the worm plays more important role than the midgut in sulfide tolerance); Urechis unicinctus [Zhang 2016]

Expression:
- gene cstB is encoded in the cst operon and is under the transcriptional control of the persulfide sensor CstR and H2S; Staphylococcus aureus [Shen 2015]
- up-regulated (expression is strongly induced by extended darkness); Arabidopsis thaliana [Lorenz 2018]
- up-regulated (the enzyme is induced by sulfide in the hindgut, about 2fold after 72 h, but not in the midgut); Urechis unicinctus [Zhang 2016]

Localisation:
- no activity in the cytosol; Arabidopsis thaliana [Holdorf 2012]
- mitochondrial matrix; Mus musculus, Homo sapiens [Viscomi 2010]
- mitochondrion; Arabidopsis thaliana, Homo sapiens [Holdorf 2012, Lorenz 2018, Kabil 2018]
- periplasm; Acidithiobacillus ferrooxidans, Acidithiobacillus thiooxidans, Acidiphilium acidophilum [Rohwerder 2003]

Source tissue:
- immunohistochemic analysis, the SDO protein is mainly located in epithelial tissue while there are few positive signals in the connective tissue and muscle in all four organs; Urechis unicinctus [Zhang 2016]
- anal sac (highest enzyme activity); Urechis unicinctus [Zhang 2016]
- body wall (low enzyme activity); Urechis unicinctus [Zhang 2016]
- connective tissue; Urechis unicinctus [Zhang 2016]
- endosperm; Arabidopsis thaliana [Holdorf 2012]
- epithelium; Urechis unicinctus [Zhang 2016]
- hindgut (low enzyme activity); Urechis unicinctus [Zhang 2016]
- leaf; Arabidopsis thaliana [Lorenz 2018]
- midgut; Urechis unicinctus [Zhang 2016]
- muscle; Urechis unicinctus [Zhang 2016]
- seed; Arabidopsis thaliana [Lorenz 2018]
- seed (strong ETHE1 expression occurs in the peripheral and chalazal endosperm of wild-type seeds prior to cellularization); Arabidopsis thaliana [Holdorf 2012]

Post-translational modification:
- residues C87 and C224 form a disulfide bridge; Acidithiobacillus caldus [Ruehl 2018]

Variants:
- construction of an sdo knockout mutant and an sdo overexpression strain from Acidithiobacillus ferrooxidans strain ATCC 23270. By overexpressing sdo in strain ATCC 23270, a 91fold increased sdo transcriptional level and a 2.5fold increase in SDO activity are observed when sulfur S0 is used as sole energy source. The sdo knockout mutant of displays a slightly reduced growth capacity in S0-medium compared with the wild type but still maintains high S0-oxidizing activity, suggesting that there is at least one other S0-oxidizing enzyme besides SDO in Acidithiobacillus ferrooxidans ATCC 23270 cells; Acidithiobacillus ferrooxidans [Wang 2014]
- generation of a ETHE1 loss-of-function mutation by DNA insertion, phenotpe overview; Arabidopsis thaliana [Holdorf 2012]
- residues located in the predicted GSH/GSSH binding site and in the central hydrogen bond networks including the iron ligands are essential for activity; Acidithiobacillus caldus [Ruehl 2018]
- C161Y (mutation reported in ethylmalonic encephalopathy patients, drastic reduction in iron content); Homo sapiens [Kabil 2018]
- C201S (site-directed mutagenesis, the mutant protein structure is similar to the wild-type, but it shows reduced activity); Staphylococcus aureus [Shen 2015]
- C201S/C408S (site-directed mutagenesis); Staphylococcus aureus [Shen 2015]
- C2S (site-directed mutagenesis, the mutant is larger than the wild-type and is a hexamer); Staphylococcus aureus [Shen 2015]
- C314S (site-directed mutagenesis, structure comparison with wild-type enzyme. C314S BpPRF exhibits a 29fold lower kcat and an 5fold higher Km for GSSH than the wild-type); Paraburkholderia phytofirmans [Motl 2017]
- C408S (site-directed mutagenesis, the mutant is larger than the wild-type and is a hexamer. Substitution of the presumed Rhod active-site C408 also appears to destabilize the native protein fold. Catalytically inactive mutant); Staphylococcus aureus [Shen 2015]
- D130A (mutation in putative iron ligand, 0.5-2% residual activity); Acidithiobacillus caldus [Ruehl 2018]
- D130E (mutation in putative iron ligand, 0.5-2% residual activity); Acidithiobacillus caldus [Ruehl 2018]
- D130H (mutation in putative iron ligand, 0.5-2% residual activity); Acidithiobacillus caldus [Ruehl 2018]
- D141A (inactive concomitant to a decrease of melting point by 3-8 K); Acidithiobacillus caldus [Ruehl 2018]
- H113A (mutation in putative iron ligand, inactive); Acidithiobacillus caldus [Ruehl 2018]
- H113G (mutation in putative iron ligand, inactive); Acidithiobacillus caldus [Ruehl 2018]
- H171A (inactive concomitant to a decrease of melting point by 3-8 K); Acidithiobacillus caldus [Ruehl 2018]
- H57A (mutation in putative iron ligand, 6% residual activity); Acidithiobacillus caldus [Ruehl 2018]
- H57G (mutation in putative iron ligand, inactive); Acidithiobacillus caldus [Ruehl 2018]
- L55P (mutation reported in ethylmalonic encephalopathy patients, drastic reduction in iron content); Homo sapiens [Kabil 2018]
- L55P (the mutation is associated with ethylmalonic encephalopathy); Homo sapiens [Viscomi 2010]
- R139A (inactive concomitant to a decrease of melting point by 3-8 K); Acidithiobacillus caldus [Ruehl 2018]
- R163W (mutation reported in ethylmalonic encephalopathy patients); Homo sapiens [Kabil 2018]
- T136A (mutation reported in ethylmalonic encephalopathy patients); Homo sapiens [Kabil 2018]

Subunits:
- enzyme CstB is predicted to be a three-domain enzyme containing an N-terminal metallo-beta-lactamase-like (MBL), non-heme Fe(II)-containing PDO domain, followed by a pseudo-rhodanese homology (RHD) domain, and a conventional C-terminal rhodanese (Rhod) domain; Staphylococcus aureus [Shen 2015]
- x * 25120, sequence calculation; Acidithiobacillus ferrooxidans [Wang 2014]
- x * 35000, SDS-PAGE; Acidianus brierleyi [Emmel 1986]
- dimer; Acidithiobacillus ferrooxidans, Acidithiobacillus thiooxidans [Rohwerder 2003]
- dimer (and tetramer, 4 * 27000, SDS-PAGE); Acidithiobacillus caldus [Ruehl 2018]
- monomer (1 * 41500, about, sequence calculation); Paraburkholderia phytofirmans [Motl 2017]
- tetramer (4 * 49276, wild-type enzyme, mass spectrometry, 4 * 49277, sequence calculation); Staphylococcus aureus [Shen 2015]
- tetramer (and dimer, 4 * 27000, SDS-PAGE); Acidithiobacillus caldus [Ruehl 2018]

References:
[Emmel 1986] Emmel, T.; Sand, W.; König, W.; Bock, E. Evidence for the existence of a sulfur oxygenase in Sulfolobus brierleyi (1986), J. Gen. Microbiol., 132, 3415-3420.
[Justin 1978] Justin, P.; Kelly, D.P. Metabolic changes in Thiobacillus denitrificans accompanying the transition from aerobic to anaerobic growth in continuous chemostat culture (1978), J. Gen. Microbiol., 107, 131-137.
[Suzuki 1966] Suzuki, I.; Silver, M.; Biochim. Biophys. Acta 122, 22-33 (1966) The initial product and properties of the sulfur-oxidizing enzyme of thiobacilli
[Nogami 1997] Nogami, Y.; Maeda, T.; Negishi, A.; Sugio, T. Inhibition of sulfur oxidizing activity by nickel ion in Thiobacillus thiooxidans NB1-3 isolated from the corroded concrete (1997), Biosci. Biotechnol. Biochem., 61, 1373-1375.
[Krasil'nikova 2004] Krasil'nikova, E.N.; Bogdanova, T.I.; Zakharchuk, L.M.; Tsaplina, I.A. Sulfur-metabolizing enzymes in thermoacidophilic bacteria Sulfobacillus sibiricus (2004), Appl. Biochem. Microbiol., 40, 53-56.
[Sun 2003] Sun, C.W.; Chen, Z.W.; He, Z.G.; Zhou, P.J.; Liu, S.J. Purification and properties of the sulfur oxygenase/reductase from the acidothermophilic archaeon, Acidianus strain S5 (2003), Extremophiles, 7, 131-134.
[Rohwerder 2003] Rohwerder, T.; Sand, W. The sulfane sulfur of persulfides is the actual substrate of the sulfur-oxidizing enzymes from Acidithiobacillus and Acidiphilium spp (2003), Microbiology, 149, 1699-1710.
[Viscomi 2010] Viscomi, C.; Burlina, A.B.; Dweikat, I.; Savoiardo, M.; Lamperti, C.; Hildebrandt, T.; Tiranti, V.; Zeviani, M. Combined treatment with oral metronidazole and N-acetylcysteine is effective in ethylmalonic encephalopathy (2010), Nat. Med., 16, 869-871.
[Holdorf 2012] Holdorf, M.M.; Owen, H.A.; Lieber, S.R.; Yuan, L.; Adams, N.; Dabney-Smith, C.; Makaroff, C.A. Arabidopsis ETHE1 encodes a sulfur dioxygenase that is essential for embryo and endosperm development (2012), Plant Physiol., 160, 226-236.
[Wang 2014] Wang, H.; Liu, S.; Liu, X.; Li, X.; Wen, Q.; Lin, J. Identification and characterization of an ETHE1-like sulfur dioxygenase in extremely acidophilic Acidithiobacillus spp (2014), Appl. Microbiol. Biotechnol., 98, 7511-7522 .
[Shen 2015] Shen, J.; Keithly, M.E.; Armstrong, R.N.; Higgins, K.A.; Edmonds, K.A.; Giedroc, D.P. Staphylococcus aureus CstB is a novel multidomain persulfide dioxygenase-sulfurtransferase involved in hydrogen sulfide detoxification (2015), Biochemistry, 54, 4542-4554 .
[Zhang 2016] Zhang, L.; Liu, X.; Qin, Z.; Liu, J.; Zhang, Z. Expression characteristics of sulfur dioxygenase and its function adaption to sulfide in echiuran worm Urechis unicinctus (2016), Gene, 593, 334-341 .
[Motl 2017] Motl, N.; Skiba, M.A.; Kabil, O.; Smith, J.L.; Banerjee, R. Structural and biochemical analyses indicate that a bacterial persulfide dioxygenase-rhodanese fusion protein functions in sulfur assimilation (2017), J. Biol. Chem., 292, 14026-14038 .
[Ruehl 2018] Ruehl, P.; Haas, P.; Seipel, D.; Becker, J.; Kletzin, A. Persulfide dioxygenase from Acidithiobacillus caldus variable roles of cysteine residues and hydrogen bond networks of the active site (2018), Front. Microbiol., 9, 1610 .
[Lorenz 2018] Lorenz, C.; Brandt, S.; Borisjuk, L.; Rolletschek, H.; Heinzel, N.; Tohge, T.; Fernie, A.R.; Braun, H.P.; Hildebrandt, T.M. The role of persulfide metabolism during Arabidopsis seed development under light and dark conditions (2018), Front. Plant Sci., 9, 1381 .
[Kabil 2018] Kabil, O.; Motl, N.; Strack, M.; Seravalli, J.; Metzler-Nolte, N.; Banerjee, R. Mechanism-based inhibition of human persulfide dioxygenase by gamma-glutamyl-homocysteinyl-glycine (2018), J. Biol. Chem., 293, 12429-12439 .